Regulator: DVL1P1
Type: protein
Organism: Homo sapiens
Identifier: P54792
Protein name: Putative segment polarity protein dishevelled homolog DVL1P1

Targets:
- DVL1P1 up-regulates CCDC88C by binding. PMID 23151663
- DVL1P1 up-regulates DAAM1 by binding. PMID 23151663
- DVL1P1 up-regulates PRKCA by binding. PMID 23151663
- DVL1P1 up-regulates PRKCB by binding. PMID 23151663